CPX
KEGG compound C13709
Also called: 8-Cyclopentyl-1,3-dipropylxanthine

Properties:
  Formula: C16H24N4O2
  Exact mass: 304.1899
  Mol weight: 304.39

Cross-references:
  CAS: 102146-07-6
  PubChem: 586298
  ChEBI: 73282
  NIKKAJI: J126.311K
